sep03410 in Staphylococcus epidermidis ATCC 12228
Subsystem of Genome-scale metabolic model of Staphylococcus epidermidis ATCC 12228 (BioModels MODEL2012220002), a genome-scale metabolic model of Staphylococcus epidermidis ATCC 12228. It holds 1 reaction and 1 gene.

reaction | equation | compartment | EC | gene rule | PMID
NAD diphosphatase | H2O + NAD+ => AMP + 2 H+ + NMN | cytosol | 3.6.1.22, 3.6.1.9 | NP_765144.1 | -